ZFP37: pathway-derived functional interactions
Reactome functional interaction network. Organism: Homo sapiens.

ZFP37 is acted on by [expression control] YY1.